RHEA:64000: (4R)-hydroxysphinganine + octadecanoyl-CoA = N-octadecanoyl-(4R)-hydroxysphinganine + CoA + H(+)

Left side:
- (4R)-hydroxysphinganine [phytosphingosine(1+)]: CHEBI:64124; formula C18H40NO3, charge 1; SMILES CCCCCCCCCCCCCC[C@@H](O)[C@@H](O)[C@@H]([NH3+])CO
- octadecanoyl-CoA [stearoyl-CoA(4−)]: CHEBI:57394; formula C39H66N7O17P3S, charge -4; SMILES CCCCCCCCCCCCCCCCCC(=O)SCCNC(=O)CCNC(=O)[C@H](O)C(C)(C)COP(=O)([O-])OP(=O)([O-])OC[C@H]1O[C@@H](n2cnc3c(N)ncnc32)[C@H](O)[C@@H]1OP(=O)([O-])[O-]
Right side:
- N-octadecanoyl-(4R)-hydroxysphinganine [N-octadecanoyl-4-hydroxysphinganine]: CHEBI:67035; formula C36H73NO4, charge 0; SMILES CCCCCCCCCCCCCCCCCC(=O)N[C@@H](CO)[C@H](O)[C@H](O)CCCCCCCCCCCCCC
- CoA [coenzyme A(4−)]: CHEBI:57287; formula C21H32N7O16P3S, charge -4; SMILES CC(C)(COP(=O)([O-])OP(=O)([O-])OC[C@H]1O[C@@H](n2cnc3c(N)ncnc32)[C@H](O)[C@@H]1OP(=O)([O-])[O-])[C@@H](O)C(=O)NCCC(=O)NCCS
- H(+) [hydron]: CHEBI:15378; formula H, charge 1; SMILES [H+]
Reaction SMILES (left to right): CCCCCCCCCCCCCC[C@@H](O)[C@@H](O)[C@@H]([NH3+])CO.CCCCCCCCCCCCCCCCCC(=O)SCCNC(=O)CCNC(=O)[C@H](O)C(C)(C)COP(=O)([O-])OP(=O)([O-])OC[C@H]1O[C@@H](N2C=NC3=C2N=CN=C3N)[C@H](O)[C@@H]1OP(=O)([O-])[O-]>>CCCCCCCCCCCCCCCCCC(=O)N[C@@H](CO)[C@H](O)[C@H](O)CCCCCCCCCCCCCC.CC(C)(COP(=O)([O-])OP(=O)([O-])OC[C@H]1O[C@@H](N2C=NC3=C2N=CN=C3N)[C@H](O)[C@@H]1OP(=O)([O-])[O-])[C@@H](O)C(=O)NCCC(=O)NCCS.[H+]
Status: approved, chemically balanced.
Specific form of: (4R)-hydroxysphinganine + a fatty acyl-CoA = an N-acyl-(4R)-4-hydroxysphinganine + CoA + H(+) (RHEA:35651); a sphingoid base + octadecanoyl-CoA = an N-octadecanoyl-sphingoid base + CoA + H(+) (RHEA:61476)

Enzymes curated in Swiss-Prot (1 proteins, 1 organisms):
- Arabidopsis thaliana (Mouse-ear cress): LOH3, Ceramide synthase 1 LOH3 (Q6NQI8; physiological direction left-to-right; experimental; PMID:21666002, PMID:21883234, PMID:26635357)

Literature: PMID:31916624, PMID:26635357
